6+UBB
Organism: Homo sapiens
Identifier: complex of P0CG47_P59634

Regulation collected from pathway and interaction resources:
ADRM1+PSMA1+PSMA2+PSMA3+PSMA4+PSMA5+PSMA6+PSMA7+PSMB1+PSMB2+PSMB3+PSMB4+PSMB5+PSMB6+PSMB7+PSMC1+PSMC2+PSMC3+PSMC4+PSMC5+PSMC6+PSMD1+PSMD11+PSMD12+PSMD13+PSMD14+PSMD2+PSMD3+PSMD4+PSMD6+PSMD7+PSMD8+SEM1 complex inhibits 6+UBB [SIGNOR; PMID 15571818]